Relations of Saccharomyces cerevisiae glutathione in KEGG, through Pathway Commons
Pathway Commons derived these pairs by rule from the database's reactions. Any PMIDs belong to those reactions, and may not test the pair.

glutathione is produced from glutathione disulfide [PMID 947404, 14086726, 18638483].
glutathione is used to produce (5-L-glutamyl)-L-amino acid; S-substitued glutathione; halide anion.
glutathione reacts with L-alpha-amino acid; hydrogen peroxide [PMID 807573, 3457020, 3619451, 3693360, 8428933, 9639555 and 7 more]; organic halide.